Category: POM121
Organism: Homo sapiens
Source: UniProt family, family

Members (7):
1. A6NNC1, POM121, POM121B, POM121C, POM121L12, POM121L1P, POM121L2